Possible Homo sapiens genes, matched automatically to the figure's text: ADAM17, GC, MAPK11, BAK1, MAPK14, MAPK12, MAPK13

Caption: Schematic image representing the mechanisms found in our study. (1) IBS leads to phosphorylation of p38 (2), which in turn causes TNF-α converting enzyme (TACE) activation and GpIb shedding (3). The latter is also up-regulated by the release of neuraminidase from intracellular stores, which cleaves sialic acid residues on GpIbα, priming the receptor for cleavage. IBS also induces (likely by UV) upregulation of the pro-apoptotic Bak (4), which results in the induction of apoptosis through a caspase-dependent pathway. Both processes lead to a reduced response of platelets to agonists and an accelerated clearance in vivo. GC: glycocalicin.
Paper: Amotosalen/ultraviolet A pathogen inactivation technology reduces platelet activatability, induces apoptosis and accelerates clearance. Simona Stivala, et al. Haematologica. 2017 Oct;102(10):1650-1660. PMC5622849, F7
Pathway figure: Schematic image representing the mechanisms found in our study
